glyceraldehyde 3-phosphate(2-) (Homo sapiens): relations recorded in Recon X
The pairs below are inferred automatically from reactions and complexes. Any citations are for those, not for the pair itself.

glyceraldehyde 3-phosphate(2-) is produced from 2-deoxy-D-ribose 5-phosphate(2-); 3-phosphonato-D-glyceroyl phosphate(4-) [PMID 10714828]; D-erythrose 4-phosphate(2-); D-fructose 6-phosphate(2-); D-glyceraldehyde; D-xylulose 5-phosphate(2-); alpha-D-ribofuranose 5-phosphate; glycerone phosphate(2-) [PMID 999837, 2579079, 18456264, 18840520]; keto-D-fructose 1,6-bisphosphate [PMID 6765112, 12626877].
glyceraldehyde 3-phosphate(2-) is used to produce 3-phosphonato-D-glyceroyl phosphate(4-) [PMID 10714828]; D-erythrose 4-phosphate(2-); D-fructose 6-phosphate(2-); D-xylulose 5-phosphate(2-); alpha-D-ribofuranose 5-phosphate; glycerone phosphate(2-) [PMID 999837, 2579079, 18456264, 18840520]; keto-D-fructose 1,6-bisphosphate [PMID 6765112, 12626877]; methylglyoxal [PMID 1537826, 8853285, 16037240].
glyceraldehyde 3-phosphate(2-) reacts with D-fructose 6-phosphate(2-); glycerone phosphate(2-) [PMID 6765112, 12626877]; hydrogenphosphate [PMID 10714828]; sedoheptulose 7-phosphate(2-).